Signal amplification

Organism: Homo sapiens
Source: Reactome R-HSA-392518

In the initial response to injury, platelets adhere to damaged blood vessels, responding to the exposure of collagen from the vascular epithelium. Once adhered they degranulate, releasing stored secondary agents such as ADP and ATP, and synthesized thromboxane A2. These amplify the response, activating and recruiting further platelets to the area and promoting platelet aggregation. Adenosine nucleotides secreted following platelet activation signal through P2 purinergic receptors on the platelet membrane. ADP activates P2Y1 and P2Y12 while ATP activates the ionotropic P2X1 receptor (Kunapuli et al. 2003). Activation of these receptors initiates a complex signaling cascade that ultimately results in platelet activation and thrombus formation (Kahner et al. 2006). ADP stimulation of P2Y1 and P2Y12 involves signaling via both the alpha and gamma:beta components of the heterotrimeric G-protein (Hirsch et al. 2001, 2006).
Evidence (PubMed): 11511514, 18077812, 12681240, 17059469, 16543958

Part of: Platelet activation, signaling and aggregation
Child pathways:
- ADP signalling through P2Y purinoceptor 1
- Thromboxane signalling through TP receptor
- ADP signalling through P2Y purinoceptor 12

Genes (sub-pathways included) (33): AAMP, GNA11, GNA13, GNA14, GNA15, GNAI1, GNAI2, GNAI3, GNAQ, GNAT3, GNB1, GNB2, GNB3, GNB4, GNB5, GNG10, GNG11, GNG12, GNG13, GNG2, GNG3, GNG4, GNG5, GNG7, GNG8, GNGT1, GNGT2, MAPK14, P2RY1, P2RY12, PLA2G4A, SRC, TBXA2R